Glycerol degradation via glycerol kinase pathway in Streptococcus pyogenes serotype M49 (strain NZ131)

Class: Polyol metabolism

Sub-pathway: sn-glycerol 3-phosphate from glycerol
Step 1 of 1: Glycerol kinase, gene glpK (Spy49_1307c), UniProt B5XMM6, EC 2.7.1.30
  glycerol + ATP = sn-glycerol 3-phosphate + ADP + H(+) [RHEA:21644]
  Regulation: Activated by phosphorylation and inhibited by fructose 1,6-bisphosphate (FBP).
  Function: Key enzyme in the regulation of glycerol uptake and metabolism. Catalyzes the phosphorylation of glycerol to yield sn-glycerol 3-phosphate.
  Evidence for the pathway: by sequence model
